Pathway figure: The potential signaling pathways used by bufalin to induce apoptosis in SCC-4 human tongue cancer cells
Paper: Bufalin induced apoptosis in SCC-4 human tongue cancer cells by decreasing Bcl-2 and increasing Bax expression via the mitochondria-dependent pathway. Han-Yu Chou, et al. Mol Med Rep. 2017 Dec;16(6):7959-7966. PMC5779878, Figure 6
Text mining of the figure suggests these Homo sapiens genes: ATF6, BAX, ENDOG

Caption: Schematic of the potential signaling pathways used by bufalin to induce apoptosis in SCC-4 human tongue cancer cells. Endo G, endonuclease G; Bcl-2, B-cell lymphoma 2; Bax, Bcl-2-associated X protein; AIF, apoptosis-inducing factor; TRAIL, tumor necrosis factor-related apoptosis-inducing ligand; DR, death receptor; XBP-1, X-box binding protein 1; GADD153, DNA damage inducible transcript 3; IRE-1α, inositol-requiring enzyme 1α; ATF, activating transcription factor; GRP78, heat shock 70 kDa protein 5 (glucose-regulated protein, 78 kDa); NO, nitric oxide; ER, endoplasmic reticulum; MMP, mitochondrial membrane potential.
